Caption: Schematic view of the monolignol biosynthetic pathway. The synthesis of monolignols from phenylalanine and shikimate involves cytosolic (PAL, HCT, 4CI, CCR, CAD, CCoAOMT, and OMT) and ER membrane-anchored (the cytochrome P450 enzymes F5H, C3H, and C4H) enzymes. Monolignols and lignans may be conjugated by UGTs and then transported to the vacuole or directly transported to the cell wall for oxidative cross-linking by apoplastic peroxidases and laccases into lignins. In grasses, some hydroxycinnamic acids are conjugated to arabinose by BAHD enzyme for export via the Golgi apparatus and future incorporation into polysaccharides (pectins or arabinoxylans) whereas some are conjugated to monolignols (mainly sinapyl alcohol) in the cytosol and incorporated into lignin. Other phenolic compounds (soluble phenolic esters and amides, flavonoids) are shown and may indirectly interact with lignification. Their production implies common steps (enzymes) with the monolignol pathway. Most of these transport routes and storage forms still remain to be discovered and the localization of some enzymes (GH, Perox, Lacc) confirmed. The dashed lines delineate putative pathways and full lines delineate known routes. Enzymes of the monolignol pathway are represented by circles. The brown color indicates involvement of the enzyme in the monolignol pathway; yellow indicates involvement in the flavonoid pathway; and pink indicates involvement in the sinapate ester pathway. PAL, phenylalanine ammonia lyase; C4H, cinnamic acid 4-hydroxylase; 4CL, 4-hydroxycinnamoyl-CoA ligase; HCT, hydroxycinnamoyl-CoA:shikimate hydroxycinnamoyl transferase; C3H, p-coumaroyl shikimate 3′-hydroxylase; CCoAOMT, caffeoyl-CoA O-methyltransferase; CCR, hydroxycinnamoyl-CoA reductase; F5H, ferulic acid 5-hydroxylase; COMT, caffeic acid/5-hydroxyferulic acid O-methyltransferase; CAD, cinnamyl alcohol dehydrogenase; UGT, UDP-glycosyltransferase; GH, beta-glucosidase; Perox, peroxidase; Lacc, laccase; DPs, dirigent proteins; BAHD, hydroxycinnamic acid transferase; ER, endoplasmic reticulum.
Paper: Plant cell wall lignification and monolignol metabolism. Yin Wang, et al. Front Plant Sci. 2013;4:220. PMC3705174, FIGURE 1
Pathway figure: Schematic view of the monolignol biosynthetic pathway
